seocalcitol
Rattus norvegicus, Comparative Toxicogenomics Database, MeSH C078903

Seocalcitol affects the expression of mRNA:
- Cyp24a1, Ncor1, Ncor2, Thra (PMID 21843606)

Seocalcitol results in increased expression of mRNA:
- Cyp27b1, Rara, Vdr (PMID 21843606)
